benzo(k)fluoranthene
Homo sapiens, Comparative Toxicogenomics Database, MeSH C022921

Benzo(k)fluoranthene results in increased expression of mRNA:
- MIR1180, MIR1275, MIR1301, MIR181D, MIR198, MIR200C, MIR22, MIR221, MIR23B, MIR629, MIR658, MIRLET7B (PMID 23993976)
- ETS1, ITGA2, MMP1, MMP25, SNAI1 (PMID 21635667)
- IER3, LGALS1, RHOC, TIMP1 (PMID 22579512)
- ABCB1, CYP1B1, UGT1A6 (PMID 15566942)
- AKR1C1, NQO1 (PMID 17253728)
- CYP1A1, CYP1A2 (PMID 11162773)
- FOS, JUN (PMID 12799773)
- ABCG2 (PMID 15917307)
- CBR3 (PMID 20806931)
- FGF9 (PMID 19358281)
- TIPARP (PMID 24472612)

Benzo(k)fluoranthene results in decreased expression of mRNA:
- AKT2, CADM1, CELSR2, CLDN17, COL2A1, COL4A6, ERBB2, FLNB, FREM1, KHK, MYLK, PCDHGA8, PKD1, RELN, SHC3, TLN2, VAV3 (PMID 21635667)
- NDC80, PAH (PMID 22579512)
- CXCL8 (PMID 23724284)
- GSTM1 (PMID 17253728)
- MIR33A (PMID 23993976)

Benzo(k)fluoranthene results in increased expression of protein:
- CYP1A1, CYP1A2 (PMID 11162773)
- ABCG2 (PMID 17077187)

Benzo(k)fluoranthene results in increased activity of protein:
- AHR (PMID 17665671)
- CYP1A1 (PMID 11408366)
- HIF1A (PMID 19502547)

Benzo(k)fluoranthene results in decreased activity of protein:
- AR (PMID 12799773)
- CYP1A2 (PMID 11162773)

Benzo(k)fluoranthene metabolite results in increased expression of mRNA:
- CYP1A1 (PMID 17919675)

Benzo(k)fluoranthene results in increased phosphorylation of protein:
- MAPK14 (PMID 21635667)

Benzo(k)fluoranthene results in increased cleavage of protein:
- PARP1 (PMID 21132278)

Benzo(k)fluoranthene results in decreased expression of protein:
- PTGS2 (PMID 25956473)

Benzo(k)fluoranthene affects the activity of protein:
- TP53 (PMID 35435491)

Benzo(k)fluoranthene metabolite affects the activity of protein:
- TP53 (PMID 35435491)

Interactions in context:
- AHR protein promotes the reaction [benzo(k)fluoranthene results in increased expression of ABCG2 protein] (PMID 17077187)
- benzo(k)fluoranthene promotes the reaction [ABCG2 protein results in increased transport of Benzo(a)pyrene metabolite] (PMID 15917307)
- benzo(k)fluoranthene results in increased expression of and results in increased activity of ABCG2 protein (PMID 15917307)
- alpha-naphthoflavone inhibits the reaction [[benzo(k)fluoranthene binds to and results in increased activity of AHR protein] which results in increased expression of CYP1A1 mRNA] (PMID 12799773)
- [benz(a)anthracene co-treated with Benzo(a)pyrene co-treated with benzo(j)fluoranthene co-treated with benzo(k)fluoranthene co-treated with chrysene co-treated with fluoranthene co-treated with pyrene] promotes the reaction [indeno(1,2,3-cd)pyrene results in increased activity of AHR protein] (PMID 17665671)
- [benz(a)anthracene co-treated with Benzo(a)pyrene co-treated with benzo(j)fluoranthene co-treated with benzo(k)fluoranthene co-treated with chrysene co-treated with indeno(1,2,3-cd)pyrene co-treated with fluoranthene] promotes the reaction [pyrene results in increased activity of AHR protein] (PMID 17665671)
- [benz(a)anthracene co-treated with Benzo(a)pyrene co-treated with benzo(j)fluoranthene co-treated with benzo(k)fluoranthene co-treated with chrysene co-treated with indeno(1,2,3-cd)pyrene co-treated with pyrene] promotes the reaction [fluoranthene results in increased activity of AHR protein] (PMID 17665671)
- [benz(a)anthracene co-treated with Benzo(a)pyrene co-treated with benzo(j)fluoranthene co-treated with benzo(k)fluoranthene co-treated with indeno(1,2,3-cd)pyrene co-treated with fluoranthene co-treated with pyrene] promotes the reaction [chrysene results in increased activity of AHR protein] (PMID 17665671)
- [benz(a)anthracene co-treated with Benzo(a)pyrene co-treated with benzo(j)fluoranthene co-treated with chrysene co-treated with indeno(1,2,3-cd)pyrene co-treated with fluoranthene co-treated with pyrene] promotes the reaction [benzo(k)fluoranthene results in increased activity of AHR protein] (PMID 17665671)
- [benz(a)anthracene co-treated with Benzo(a)pyrene co-treated with benzo(k)fluoranthene co-treated with chrysene co-treated with indeno(1,2,3-cd)pyrene co-treated with fluoranthene co-treated with pyrene] promotes the reaction [benzo(j)fluoranthene results in increased activity of AHR protein] (PMID 17665671)
- [benz(a)anthracene co-treated with benzo(j)fluoranthene co-treated with benzo(k)fluoranthene co-treated with chrysene co-treated with indeno(1,2,3-cd)pyrene co-treated with fluoranthene co-treated with pyrene] promotes the reaction [Benzo(a)pyrene results in increased activity of AHR protein] (PMID 17665671)
- [Benzo(a)pyrene co-treated with benzo(j)fluoranthene co-treated with benzo(k)fluoranthene co-treated with chrysene co-treated with indeno(1,2,3-cd)pyrene co-treated with fluoranthene co-treated with pyrene] promotes the reaction [benz(a)anthracene results in increased activity of AHR protein] (PMID 17665671)
- benzo(k)fluoranthene binds to and results in increased activity of AHR protein (PMID 12799773, 15917307, 20806931)
- [benzo(k)fluoranthene binds to and results in increased activity of AHR protein] which results in increased expression of CYP1A1 mRNA (PMID 12799773)
- benzo(k)fluoranthene promotes the reaction [AHR protein results in increased expression of CYP1A1 mRNA] (PMID 21781905)
- benzo(k)fluoranthene inhibits the reaction [Metribolone results in increased activity of AR protein] (PMID 18324785)
- benzo(k)fluoranthene affects the reaction [CYP1A1 protein results in increased hydroxylation of Estradiol] (PMID 17919675)
- Cadmium Chloride inhibits the reaction [benzo(k)fluoranthene results in increased activity of CYP1A1 protein] (PMID 11408366)
- Cadmium Chloride inhibits the reaction [benzo(k)fluoranthene results in increased expression of CYP1A1 protein] (PMID 11162773, 11408366)
- CYP1A1 protein results in increased hydroxylation of benzo(k)fluoranthene (PMID 17919675)
- [Docosahexaenoic Acids co-treated with benzo(k)fluoranthene] results in decreased expression of CYP1A1 mRNA (PMID 25956473)
- HMOX1 protein affects the reaction [sodium arsenite inhibits the reaction [benzo(k)fluoranthene results in increased activity of CYP1A1 protein]] (PMID 19526463)
- HMOX1 protein affects the reaction [sodium arsenite inhibits the reaction [benzo(k)fluoranthene results in increased expression of CYP1A1 protein]] (PMID 19526463)
- lead nitrate inhibits the reaction [benzo(k)fluoranthene results in increased activity of CYP1A1 protein] (PMID 11408366)
- lead nitrate inhibits the reaction [benzo(k)fluoranthene results in increased expression of CYP1A1 protein] (PMID 11162773)
- lead nitrate promotes the reaction [benzo(k)fluoranthene results in increased expression of CYP1A1 protein] (PMID 11408366)
- Mercuric Chloride inhibits the reaction [benzo(k)fluoranthene results in increased activity of CYP1A1 protein] (PMID 11408366)
- Mercuric Chloride inhibits the reaction [benzo(k)fluoranthene results in increased expression of CYP1A1 protein] (PMID 11162773)
- Mercuric Chloride promotes the reaction [benzo(k)fluoranthene results in increased expression of CYP1A1 protein] (PMID 11408366)
- [phenanthrene co-treated with pyrene co-treated with Benzo(a)pyrene co-treated with benzo(k)fluoranthene co-treated with dibenzo(a,l)pyrene co-treated with benzo(b)fluoranthene] results in increased expression of CYP1A1 mRNA (PMID 15566942)
- sodium arsenite inhibits the reaction [benzo(k)fluoranthene results in increased activity of CYP1A1 protein] (PMID 11408366, 19526463)
- sodium arsenite inhibits the reaction [benzo(k)fluoranthene results in increased expression of CYP1A1 mRNA] (PMID 15576448)
- sodium arsenite inhibits the reaction [benzo(k)fluoranthene results in increased expression of CYP1A1 protein] (PMID 11162773, 11408366, 19526463)
- sodium arsenite inhibits the reaction [benzo(k)fluoranthene results in increased expression of CYP1A2 mRNA] (PMID 11162773)
- sodium arsenite inhibits the reaction [benzo(k)fluoranthene results in increased expression of CYP1A2 protein] (PMID 11162773)
- benzo(k)fluoranthene affects the reaction [CYP1B1 protein results in increased hydroxylation of Estradiol] (PMID 17919675)
- CYP1B1 protein results in increased hydroxylation of benzo(k)fluoranthene (PMID 17919675)
- [phenanthrene co-treated with pyrene co-treated with Benzo(a)pyrene co-treated with benzo(k)fluoranthene co-treated with dibenzo(a,l)pyrene co-treated with benzo(b)fluoranthene] results in increased expression of CYP1B1 mRNA (PMID 15566942)
- Acetylcysteine inhibits the reaction [benzo(k)fluoranthene results in increased expression of ETS1 mRNA] (PMID 21635667)
- SB 203580 inhibits the reaction [benzo(k)fluoranthene results in increased expression of ETS1 mRNA] (PMID 21635667)
- [Docosahexaenoic Acids co-treated with benzo(k)fluoranthene] results in decreased expression of GSTM1 protein (PMID 25956473)
- Acetylcysteine inhibits the reaction [benzo(k)fluoranthene results in increased expression of ITGA2 mRNA] (PMID 21635667)
- SB 203580 inhibits the reaction [benzo(k)fluoranthene results in increased expression of ITGA2 mRNA] (PMID 21635667)
- Acetylcysteine inhibits the reaction [benzo(k)fluoranthene results in increased expression of JUN mRNA] (PMID 21635667)
- SB 203580 inhibits the reaction [benzo(k)fluoranthene results in increased expression of JUN mRNA] (PMID 21635667)
- alpha-naphthoflavone inhibits the reaction [benzo(k)fluoranthene inhibits the reaction [Dihydrotestosterone results in increased expression of KLK3 mRNA]] (PMID 12799773)
- alpha-naphthoflavone inhibits the reaction [benzo(k)fluoranthene inhibits the reaction [Dihydrotestosterone results in increased expression of KLK3 protein]] (PMID 12799773)
- benzo(k)fluoranthene inhibits the reaction [Dihydrotestosterone results in increased expression of KLK3 mRNA] (PMID 12799773)
- benzo(k)fluoranthene inhibits the reaction [Dihydrotestosterone results in increased expression of KLK3 protein] (PMID 12799773)
- Proadifen promotes the reaction [benzo(k)fluoranthene inhibits the reaction [Dihydrotestosterone results in increased expression of KLK3 protein]] (PMID 12799773)
- Acetylcysteine inhibits the reaction [benzo(k)fluoranthene results in increased phosphorylation of MAPK14 protein] (PMID 21635667)
- SB 203580 inhibits the reaction [benzo(k)fluoranthene results in increased phosphorylation of MAPK14 protein] (PMID 21635667)
- Acetylcysteine inhibits the reaction [benzo(k)fluoranthene results in increased expression of MMP1 mRNA] (PMID 21635667)
- SB 203580 inhibits the reaction [benzo(k)fluoranthene results in increased expression of MMP1 mRNA] (PMID 21635667)
- Acetylcysteine inhibits the reaction [benzo(k)fluoranthene results in increased expression of MMP25 mRNA] (PMID 21635667)
- SB 203580 inhibits the reaction [benzo(k)fluoranthene results in increased expression of MMP25 mRNA] (PMID 21635667)
- [Docosahexaenoic Acids co-treated with benzo(k)fluoranthene] results in increased expression of PTGS2 mRNA (PMID 25956473)
- Acetylcysteine inhibits the reaction [benzo(k)fluoranthene results in increased expression of SNAI1 mRNA] (PMID 21635667)
- SB 203580 inhibits the reaction [benzo(k)fluoranthene results in increased expression of SNAI1 mRNA] (PMID 21635667)
- SPTLC1 protein mutant form results in decreased susceptibility to benzo(k)fluoranthene (PMID 16968971)
- [phenanthrene co-treated with pyrene co-treated with Benzo(a)pyrene co-treated with benzo(k)fluoranthene co-treated with dibenzo(a,l)pyrene co-treated with benzo(b)fluoranthene] results in increased expression of UGT1A6 mRNA (PMID 15566942)
- [phenanthrene co-treated with pyrene co-treated with Benzo(a)pyrene co-treated with benzo(k)fluoranthene co-treated with dibenzo(a,l)pyrene co-treated with benzo(b)fluoranthene] results in increased expression of UGT1A7 mRNA (PMID 15566942)

Effects on cell and tissue processes:
- [benzo(k)fluoranthene affects glucose homeostasis] which results in increased abundance of Glucose, in Plasma (PMID 37019984)
- benzo(k)fluoranthene results in increased glutathione metabolic process, in Alveolar Epithelial Cells, Cell Line (PMID 29526570)
- [benzo(k)fluoranthene results in increased glutathione metabolic process] which results in decreased abundance of Glutathione, in Alveolar Epithelial Cells, Cell Line (PMID 29526570)
- benzo(k)fluoranthene results in increased negative regulation of cell population proliferation, in Alveolar Epithelial Cells, Cell Line (PMID 29526570)
- benzo(k)fluoranthene results in increased negative regulation of superoxide dismutase activity, in Alveolar Epithelial Cells, Cell Line (PMID 29526570)
- benzo(k)fluoranthene results in increased positive regulation of execution phase of apoptosis, in Alveolar Epithelial Cells, Cell Line (PMID 29526570)
- benzo(k)fluoranthene results in increased positive regulation of reactive oxygen species biosynthetic process, in Alveolar Epithelial Cells, Cell Line (PMID 29526570)
